Text mining of the figure suggests these Homo sapiens genes: EZH2, KMT2D, DNMT1, FOXA1, ARID1A, KMT2C, KDM5B

Caption: Blue and yellow panels: the PI3K/AKT pathway can phosphorylate DNMT1, which stabilizes it on the chromatin, leading to maintenance of DNA hypermethylation. EZH2 is also phosphorylated by PI3K/AKT, which depletes H3K27me3 genome-wide. In addition, KMT2D phosphorylation by PI3K/AKT depletes H3K4me1/2, which decreases FOXA1 (and therefore, also ERα) chromatin binding, leading to hormone therapy resistance. These aberrant epigenetic pathways can be targeted by PI3K inhibitors. Furthermore, DNMT1 stabilization and EZH2 inhibition can be targeted by DNA hypomethylating agents and HDAC inhibitors, respectively. Purple panel: HDAC recruitment to the ESR1 promoter leads to reduced H3K27ac, which results in DNMT1-mediated promoter hypermethylation and drug resistance via ESR1 downregulation. HDAC inhibition (entinostat) can be used to reverse HDAC-mediated ESR1 downregulation. Orange panel: KDM5 (KDM5A/B) is a family of histone H3 lysine 4 demethylases associated with therapeutic resistance in different cancer types. Increased activity of KDM5 enzymes leads to reduction in H3K4me3 levels and, as a result, increased transcriptional heterogeneity. Particularly, high KDM5B expression levels are associated with poor prognosis in ER+ breast cancer. Inhibitors to modulate the activity of KDM5 family members can improve the response to endocrine therapy agents such as fulvestrant. Green panel: loss of KMT2C redistributes ERα to AP-1-regulated genes to promote hormone-independent but ERα-dependent transcription, suggesting that treatment with SERDs (fulvestrant) and CDK4/6 inhibition may be viable therapeutic options. Red panel: ARID1A is a component of the SWI/SNF complex, and its mutation leads to limited chromatin accessibility for ERαα and FOXA1 at genes that regulate luminal cell fate, as well as promotes a switch from a luminal phenotype to a basal-like phenotype. ARID1A mutations can be targeted with EZH2, HDAC, BET, and PI3K/AKT inhibitors.
Paper: Epigenetic mechanisms in breast cancer therapy and resistance. Liliana Garcia-Martinez, et al. Nat Commun. 2021;12:1786. PMC7979820, Fig. 4
Pathway figure: Epigenetic mechanisms in breast cancer therapy and resistance
